Ganglioside GalNAcGal(Fuc)-GA1(d20:1(4E))
=========================================

SwissLipids class SLM:000758369.
Synonyms: N-acetyl-beta-D-galactosaminyl-(1->3)-alpha-D-galactosyl-(1->3)-[alpha-L-fucosyl-(1->2)]-beta-D-galactosyl-(1->3)-N-acetyl-beta-D-galactosaminyl-(1->4)-beta-D-galactosyl-(1->4)-beta-D-glucosyl-(1<->1')-ceramide(d20:1(4E))
Parent class: N-acetyl-beta-D-galactosaminyl-(1->3)-alpha-D-galactosyl-(1->3)-[alpha-L-fucosyl-(1->2)]-beta-D-galactosyl-(1->3)-N-acetyl-beta-D-galactosaminyl-(1->4)-beta-D-galactosyl-(1->4)-beta-D-glucosyl-(11')-ceramide
Formula: C67H116N3O37R
SMILES: O[C@H]1[C@H](O[C@@H](O[C@@H]2[C@H]([C@H](O[C@@H]3[C@H](O)[C@H]([C@H](O[C@@H]4[C@H](O[C@@H](OC[C@@H]([C@@H](/C=C/CCCCCCCCCCCCCCC)O)NC(=O)*)[C@@H]([C@H]4O)O)CO)O[C@@H]3CO)O)O[C@H](CO)[C@@H]2O)NC(C)=O)[C@@H]([C@H]1O[C@H]5O[C@@H]([C@@H]([C@@H]([C@H]5O)O[C@H]6[C@@H]([C@H]([C@@H](O)[C@H](O6)CO)O)NC(C)=O)O)CO)O[C@@H]7O[C@H]([C@H]([C@H]([C@@H]7O)O)O)C)CO
ChEBI: CHEBI:142152
Lipid structures in the class: 85